Organism: Streptomyces achromogenes subsp. streptozoticus

Member: Arginine N(omega)-methyltransferase, gene sznE, UniProt A0A411EW25, EC 2.1.1.381
  L-arginine + S-adenosyl-L-methionine => N(omega)-methyl-L-arginine + S-adenosyl-L-homocysteine + H(+) [RHEA:59756] PMID:30728519, PMID:30763082
  Evidence for the pathway: experimental (PMID:30728519, PMID:30763082)
Member: Nitrosourea synthase, gene sznF, UniProt A0A411MR89, EC 1.14.13.250
  N(omega)-methyl-L-arginine + 2 NADH + 3 O2 + H(+) => N(delta)-hydroxy-N(omega)-methyl-N(omega)-nitroso-L-citrulline + 2 NAD(+) + 3 H2O [RHEA:69052] PMID:30728519, PMID:30763082, PMID:32511919
  N(omega)-methyl-L-arginine + NADH + O2 + H(+) => N(delta)-hydroxy-N(omega)-methyl-L-arginine + NAD(+) + H2O [RHEA:69056] PMID:30728519, PMID:30763082, PMID:32511919
  N(delta)-hydroxy-N(omega)-methyl-L-arginine + NADH + O2 => N(delta),N(omega')-dihydroxy-N(omega)-methyl-L-arginine + NAD(+) + H2O [RHEA:69060] PMID:30728519, PMID:32511919
  N(delta),N(omega')-dihydroxy-N(omega)-methyl-L-arginine + O2 => N(delta)-hydroxy-N(omega)-methyl-N(omega)-nitroso-L-citrulline + H2O [RHEA:69064] PMID:30728519, PMID:34004115
  2 N(delta)-hydroxy-N(omega)-methyl-N(omega)-nitroso-L-citrulline + AH2 => 2 N(delta)-hydroxy-N(omega)-methyl-L-citrulline + 2 nitric oxide + A [RHEA:69068] PMID:30728519
  Cofactors: Fe(2+)
  Evidence for the pathway: experimental (PMID:30728519, PMID:30763082)

Pathway: Antibiotic biosynthesis in Streptomyces achromogenes subsp. streptozoticus.
